A drug

## Properties
- Formula: C148H198N68Na13O53P13S13
- Exact mass: 4892.6517
- Mol weight: 4895.99

## Efficacy
- Antineoplastic, Telomerase elongation inhibitor

## Diseases
- Myelodysplastic syndrome

## Targets
- TERT

## Pathways of the targets
- Pathways in cancer (hsa05200)

The drug described above: Imetelstat sodium (USAN)
KEGG drug D09630
Also called: Rytelo (TN)

## Classification
- Anatomical Therapeutic Chemical (ATC) classification > L ANTINEOPLASTIC AND IMMUNOMODULATING AGENTS > L01 ANTINEOPLASTIC AGENTS > L01X OTHER ANTINEOPLASTIC AGENTS > L01XX Other antineoplastic agents > L01XX80 Imetelstat
- USP drug classification > Antineoplastics > Antineoplastics, Other > Antineoplastics, Miscellaneous > Imetelstat
- Target-based classification of drugs > Enzymes > Transferases (EC2) > Reverse transcriptase > TERT
- New drug approvals in the USA [br08319.html] > New molecular entities and new therapeutic biological products
- New drug approvals in the USA, Europe and Japan [br08328.html] > Approval dates by FDA, EMA and PMDA

## Comment
- ATC code: L01XX80
- Chemical structure group: DG03283
- Product (DG03283): D09630<US>

## Cross-references
- CAS: 1007380-31-5
- PubChem: 124490370
